Reaction catalysed:
- cholate + ATP + CoA = choloyl-CoA + AMP + diphosphate
- (25R)-3alpha,7alpha,12alpha-trihydroxy-5beta-cholestan-26-oate + ATP + CoA = (25R)-3alpha,7alpha,12alpha-trihydroxy-5beta-cholestan-26-oyl-CoA + AMP + diphosphate
Rhea reactions: (25R)-3alpha,7alpha,12alpha-trihydroxy-5beta-cholestan-26-oate + ATP + CoA = (25R)-3alpha,7alpha,12alpha-trihydroxy-5beta-cholestan-26-oyl-CoA + AMP + diphosphate (RHEA:22976); cholate + ATP + CoA = choloyl-CoA + AMP + diphosphate (RHEA:23532); chenodeoxycholate + ATP + CoA = chenodeoxycholoyl-CoA + AMP + diphosphate (RHEA:43764); deoxycholate + ATP + CoA = deoxycholoyl-CoA + AMP + diphosphate (RHEA:47128); lithocholate + ATP + CoA = lithocholoyl-CoA + AMP + diphosphate (RHEA:47136)
Cofactors recorded on its proteins: Mg(2+) (1)
Pathways recorded on its proteins:
- Lipid metabolism; bile acid biosynthesis (1)

Swiss-Prot proteins (7 in 4 organisms):
- Clostridium scindens (strain JCM 10418 / VPI 12708): baiB (P19409)
- Homo sapiens (Human): SLC27A2 (O14975), SLC27A5 (Q9Y2P5)
- Mus musculus (Mouse): Slc27a2 (O35488), Slc27a5 (Q4LDG0)
- Rattus norvegicus (Rat): Slc27a2 (P97524), Slc27a5 (Q9ES38)

This is EC 6.2.1.7, cholate--CoA ligase.
Other names: 3alpha,7alpha,12alpha-trihydroxy-5beta-cholestanate:CoA ligase (AMP-forming); 3alpha,7alpha,12alpha-trihydroxy-5beta-cholestanate--CoA ligase; 3alpha,7alpha,12alpha-trihydroxy-5beta-cholestanoate-CoA ligase; 3alpha,7alpha,12alpha-trihydroxy-5beta-cholestanoate-CoA synthetase; 3alpha,7alpha,12alpha-trihydroxy-5beta-cholestanoyl coenzyme A synthetase; BAL; bile acid CoA ligase; bile acid coenzyme A ligase; cholate thiokinase; cholic acid:CoA ligase; cholic thiokinase; choloyl-CoA synthetase; choloyl coenzyme A synthetase; cholyl-CoA synthetase; THCA-CoA ligase; trihydroxycoprostanoyl-CoA synthetase
Class: Ligases (EC 6.-.-.-) > Forming carbon-sulfur bonds (EC 6.2.-.-) > Acid--thiol ligases (EC 6.2.1.-)
Comments:
- This membrane-bound enzyme catalyzes the first step in the conjugation of bile acids with amino acids, converting bile acids into their acyl-CoA thioesters.
- The second step involves EC 2.3.1.65 and converts the acyl-CoA thioester into the corresponding N-acyl amidate by conjugation with glycine or taurine.
- Chenodeoxycholate, deoxycholate, lithocholate and trihydroxycoprostanoate can also act as substrates.
- Formerly EC 6.2.1.29.
